# hsa-miR-548ap-5p

Organism: Homo sapiens
Source: miRTarBase
Content: experimentally tested microRNA to target interactions; genes are those of the organism named

Weak evidence from HITS-CLIP, PMID 19536157 (4):
- RYBP (RING1 and YY1 binding protein)
- SDAD1 (SDA1 domain containing 1)
- SETD7 (SET domain containing 7, histone lysine methyltransferase)
- ZBTB37 (zinc finger and BTB domain containing 37)

Weak evidence from HITS-CLIP, PMID 23313552 (5):
SLC43A3, AQP3, PCGF5, ITGB8, MKI67

Weak evidence from HITS-CLIP, PMID 23706177 (1):
- MTHFD1 (methylenetetrahydrofolate dehydrogenase, cyclohydrolase and formyltetrahydrofolate synthetase 1)

Weak evidence from HITS-CLIP, PMID 23824327 (7):
- PRKG2 (protein kinase cGMP-dependent 2)
- EBNA1BP2 (EBNA1 binding protein 2)
- CTCFL (CCCTC-binding factor like)
- PLEKHG7 (pleckstrin homology and RhoGEF domain containing G7)
- KDM5A (lysine demethylase 5A)
- CLDN16 (claudin 16)
- LYRM2 (LYR motif containing 2)

Weak evidence from HITS-CLIP, PMID 24906430 (1):
- SMIM15 (small integral membrane protein 15)

Weak evidence from HITS-CLIP, PMID 27418678 (3):
- MYO18A (myosin XVIIIA)
- AKAP11 (A-kinase anchoring protein 11)
- ZNF395 (zinc finger protein 395)

Weak evidence from PAR-CLIP, PMID 20371350 (31):
KIF3A ZNF724 KIAA1586 LEPROT MAP2K1 PLAGL2 TBC1D13 RAB8B ZBTB43 COMMD3-BMI1 BMI1 FOXK1 BACH1 NHS PRRC1 CCDC80 RCC2 KHSRP ZWINT VDAC2 CBX3 MPZL1 TNIP2 YAP1 SLC67A2
CLDN12 MSANTD4 BBS10 GRPEL2 HSP90AA1 THRAP3

Weak evidence from PAR-CLIP, PMID 21572407 (51):
- MAP2K4 (mitogen-activated protein kinase kinase 4)
- WBP4 (WW domain binding protein 4)
- KLHL28 (kelch like family member 28)
- PRELID1 (PRELI domain containing 1)
- SIK1 (salt inducible kinase 1)
- PCMTD1 (protein-L-isoaspartate (D-aspartate) O-methyltransferase domain containing 1)
- MKLN1 (muskelin 1)
- RPL7L1 (ribosomal protein L7 like 1)
- GPC4 (glypican 4)
- FAM53C (family with sequence similarity 53 member C)
- UBE2H (ubiquitin conjugating enzyme E2 H)
- XKR9 (XK related 9)
- DR1 (down-regulator of transcription 1)
- XIAP (X-linked inhibitor of apoptosis)
- SYNCRIP (synaptotagmin binding cytoplasmic RNA interacting protein)
- KLF7 (KLF transcription factor 7)
- UBE2D2 (ubiquitin conjugating enzyme E2 D2)
- LIPA (lipase A, lysosomal acid type)
- ABHD5 (abhydrolase domain containing 5, lysophosphatidic acid acyltransferase)
- PTP4A1 (protein tyrosine phosphatase 4A1)
- ESYT1 (extended synaptotagmin 1)
- ACSM2B (acyl-CoA synthetase medium chain family member 2B)
- HPRT1 (hypoxanthine phosphoribosyltransferase 1)
- GIMAP4 (GTPase, IMAP family member 4)
- PEX7 (peroxisomal biogenesis factor 7)
- HMGN2 (high mobility group nucleosomal binding domain 2)
- SH3BGRL (SH3 domain binding glutamate rich protein like)
- CRNKL1 (crooked neck pre-mRNA splicing factor 1)
- METTL8 (methyltransferase 8, tRNA N3-cytidine)
- SPCS3 (signal peptidase complex subunit 3)
- PTBP1 (polypyrimidine tract binding protein 1)
- FAM135A (family with sequence similarity 135 member A)
- SLC5A3 (solute carrier family 5 member 3)
- PDE12 (phosphodiesterase 12)
- CHEK2 (checkpoint kinase 2)
- H2BC5 (H2B clustered histone 5)
- KLRC3 (killer cell lectin like receptor C3)
- G3BP1 (G3BP stress granule assembly factor 1)
- SLC35D4 (solute carrier family 35 member D4)
- ATP5MC3 (ATP synthase membrane subunit c locus 3)
- GPR27 (G protein-coupled receptor 27)
- HOXA13 (homeobox A13)
- KATNAL1 (katanin catalytic subunit A1 like 1)
- PARP15 (poly(ADP-ribose) polymerase family member 15)
- KPNA1 (karyopherin subunit alpha 1)
- SIX4 (SIX homeobox 4)
- FOXN2 (forkhead box N2)
- ANGPTL3 (angiopoietin like 3)
- ENPP5 (ectonucleotide pyrophosphatase/phosphodiesterase family member 5)
- SPC25 (SPC25 component of NDC80 kinetochore complex)
- RGPD4 (RANBP2 like and GRIP domain containing 4)

Weak evidence from PAR-CLIP, PMID 22012620 (16):
ARL13B CCNB1 CSE1L EFNA5 ETNK1 FRY GDE1 HMBOX1 IKZF5 PAFAH1B2 PANX1 RAB32 RBM4B SHISA9 SLC9A4 TMEM41B

Weak evidence from PAR-CLIP, PMID 22100165 (17):
FEM1C GTF2H5 MCC MRPS5 NECTIN3 NEK7 PLET1 PRPS1L1 PTCHD1 SAMD8 SEM1 TM6SF1 VLDLR ZDHHC21 ZNF207 ZNF562 ZNRF2

Weak evidence from PAR-CLIP, PMID 22291592 (1):
- ZBTB20 (zinc finger and BTB domain containing 20)

Weak evidence from PAR-CLIP, PMID 23446348 (16):
ACTN4, ANP32B, BRIX1, CYP20A1, DDIT4, GRM5, LRRC55, MTHFD2, NPM3, POLR1B, RSBN1, TM9SF3, TRA2B, YOD1, ZNF154, ZNF711

Weak evidence from PAR-CLIP, PMID 23592263 (20):
- AGO2 (argonaute RISC catalytic component 2)
- ALG9 (ALG9 alpha-1,2-mannosyltransferase)
- ANKEF1 (ankyrin repeat and EF-hand domain containing 1)
- CEP120 (centrosomal protein 120)
- DDB1 (damage specific DNA binding protein 1)
- ERH (ERH mRNA splicing and mitosis factor)
- FAM3C (FAM3 metabolism regulating signaling molecule C)
- GTPBP2 (GTP binding protein 2)
- IL6ST (interleukin 6 cytokine family signal transducer)
- IPMK (inositol polyphosphate multikinase)
- KIF2C (kinesin family member 2C)
- KLHL11 (kelch like family member 11)
- MDFIC (MyoD family inhibitor domain containing)
- MTMR6 (myotubularin related protein 6)
- PEG10 (paternally expressed 10)
- PHB2 (prohibitin 2)
- SMAD5 (SMAD family member 5)
- XRCC6 (X-ray repair cross complementing 6)
- YWHAE (tyrosine 3-monooxygenase/tryptophan 5-monooxygenase activation protein epsilon)
- ZBTB38 (zinc finger and BTB domain containing 38)

Weak evidence from PAR-CLIP, PMID 24398324 (14):
- CLIP1 (CAP-Gly domain containing linker protein 1)
- INHBA (inhibin subunit beta A)
- SPRYD4 (SPRY domain containing 4)
- CDC50B (cell division cycle 50 P4-ATPase accessory subunit B)
- PTBP2 (polypyrimidine tract binding protein 2)
- CDK4 (cyclin dependent kinase 4)
- CELSR3 (cadherin EGF LAG seven-pass G-type receptor 3)
- SMG1 (SMG1 nonsense mediated mRNA decay associated PI3K related kinase)
- SPPL2A (signal peptide peptidase like 2A)
- CAPZA1 (capping actin protein of muscle Z-line subunit alpha 1)
- SVOP (SV2 related protein)
- TRIM37 (tripartite motif containing 37)
- UBE2D1 (ubiquitin conjugating enzyme E2 D1)
- USP53 (ubiquitin specific peptidase 53)

Weak evidence from PAR-CLIP, PMID 26701625 (6):
SDE2, UHMK1, PTPN1, NACC2, PKD1, PPP1R18

Weak evidence from PAR-CLIP, PMID 27292025 (6):
- CD47 (CD47 molecule)
- CDKL2 (cyclin dependent kinase like 2)
- RBMS2 (RNA binding motif single stranded interacting protein 2)
- RDH11 (retinol dehydrogenase 11)
- TPRA1 (transmembrane protein adipocyte associated 1)
- ZMPSTE24 (zinc metallopeptidase STE24)
